MNXR153336: 2,3-dihydroxybenzoylserine hydrolase

Reaction: 2,3-dihydroxybenzoate (MNXM455) + L-serine (MNXM737787) = N-(2,3-dihydroxybenzoyl)-L-serine (MNXM729151) + H2O (WATER)
Mass and charge balanced.
Compounds:
- 2,3-dihydroxybenzoate (MNXM455; chebi:36654), C7H5O4, charge -1, SMILES O=C([O-])C1=C(O)C(O)=CC=C1
- L-serine (MNXM737787; chebi:33384), C3H7NO3, charge 0, SMILES [NH3+][C@@H](CO)C(=O)[O-]
- N-(2,3-dihydroxybenzoyl)-L-serine (MNXM729151; chebi:58154), C10H10NO6, charge -1, SMILES O=C(N[C@@H](CO)C(=O)[O-])C1=CC=CC(O)=C1O
- H2O (WATER; mnx:WATER), H2O, charge 0, SMILES [H]O[H]

The same reaction in each source database:
- BiGG DHBSH (2,3-dihydroxybenzoylserine hydrolase): 2,3-Dihydroxybenzoate + L-Serine = 2,3-dihydroxybenzoylserine + H2O H2O
- BiGG DHBSH_1 (2 3 dihydroxybenzoylserine hydrolase): 2,3-Dihydroxybenzoate + H+ + L-Serine = 2,3-dihydroxybenzoylserine + H2O H2O
